SynGO synapse annotation of RAB3B
Organism: Homo sapiens
Type: Gene Ontology causal activity model
Rationale: Administration of extracellular L-DOPA in a L-DOPA challenge model causes dramatic increase in DOPAC levels in GFP alone but not GFP-Rab3B expressing striatum as measured by microdialysis. Furthermore, overexpression of Rab3B increases both the number and size of synaptic vesicles in the synaptic terminals of these neurons.. Experimental description: Materials and methods: "Female Sprague-Dawley rats weighing 200-250 g (Charles River Laboratories) were used in all animal experiments." 8/2/2018 PIm - Overexpressed RAB3B is of unknown species. Authors contacted for species information (dd 8/2/2018, [e-mail address]).Answer: "Dear Prof Nierop, Thank you for spearheading the SynGo project. I did answer the same email not so long ago but I'm wondering my email somehow did not reach you for some reason. The RAB3B gene we used for the study was human (Homo Sapiens) origin. Let me know if you need any other information. Thank you. Chee Yeun"

Annotated activities:
1. activity of RAB3B [electron microscopy, over expression analysis, radioisotope assay: PMID 20007772]
   part of: regulation of synaptic vesicle cycle (occurs in dopaminergic synapse (part of striatum)) [PMID 20007772]

Gene products: RAB3B